MNXR195526: 4-oxoglutaramate generation (non-enzymatic)

Reaction: 2 NADH (MNXM10) + formate (MNXM39) + 4-oxoglutaramate (MNXM4374) + NH4(+) (MNXM729302) = 4-imidazolone-5-propanoate (MNXM1372142) + 2 NAD(+) (MNXM8) + 3 H2O (WATER)
Not balanced or not checked.
Compounds:
- NADH (MNXM10; chebi:57945), C21H27N7O14P2, charge -2, SMILES NC(=O)C1=CN([C@@H]2O[C@H](COP(=O)([O-])OP(=O)([O-])OC[C@H]3O[C@@H](N4C=NC5=C4N=CN=C5N)[C@H](O)[C@@H]3O)[C@@H](O)[C@H]2O)C=CC1
- formate (MNXM39; chebi:15740), CHO2, charge -1, SMILES [H]C(=O)[O-]
- 4-oxoglutaramate (MNXM4374; chebi:27467), C5H6NO4, charge -1, SMILES NC(=O)C(=O)CCC(=O)[O-]
- NH4(+) (MNXM729302; chebi:28938), H4N, charge 1, SMILES [H][N+]([H])([H])[H]
- 4-imidazolone-5-propanoate (MNXM1372142; chebi:77893), C6H7N2O3, charge -1, SMILES O=C([O-])CC[C-]1NC=[NH+]C1=O
- NAD(+) (MNXM8; chebi:57540), C21H26N7O14P2, charge -1, SMILES NC(=O)C1=CC=C[N+]([C@@H]2O[C@H](COP(=O)([O-])OP(=O)([O-])OC[C@H]3O[C@@H](N4C=NC5=C4N=CN=C5N)[C@H](O)[C@@H]3O)[C@@H](O)[C@H]2O)=C1
- H2O (WATER; mnx:WATER), H2O, charge 0, SMILES [H]O[H]

The same reaction in each source database:
- BiGG OGMG (4-oxoglutaramate generation (non-enzymatic)): Formate + 2 Nicotinamide adenine dinucleotide - reduced + Ammonium + 4-oxoglutaramate = H+ + 3 H2O H2O + 2 Nicotinamide adenine dinucleotide + 4-Imidazolone-5-propanoate
